Pathway figure: Triptolide downregulation of GADD45B expression in the protection of podocytes from apoptosis
Paper: Triptolide attenuates proteinuria and podocyte apoptosis via inhibition of NF-κB/GADD45B. Ling Wang, et al. Sci Rep. 2018;8:10843. PMC6052061, F8
Text mining of the figure suggests these Homo sapiens genes: GADD45B, MAPK3, MAPK13, MAPK1, MAPK10, MAPK11, MAPK14, MAPK9, MAPK8, MAPK12

Caption: Schematic diagram of triptolide downregulation of GADD45B expression in the protection of podocytes from apoptosis. Podocyte injury produces remarkable GADD45B upregulation due to aberrant phospho-NF-κB p65 induction and GADD45B promoter transactivation. GADD45B induces podocyte apoptosis via activation of the p38 MAPK signalling pathway. Triptolide effectively corrects aberrant NF-κB activation and decreases GADD45B expression to protect podocytes from apoptosis.
